MNXR167742: reaction in the MetaNetX namespace

Reaction: N-acyl-4-hydroxyeicosasphinganine (MNXM119992) + CoA (MNXM727276) = a fatty acyl-CoA (MNXM1371183) + (4R)-hydroxyeicosasphinganine (MNXM97061)
Not balanced or not checked.

The same reaction in each source database:
- Rhea 39991: (4R)-hydroxyeicosasphinganine + a fatty acyl-CoA = N-acyl-4-hydroxyeicosasphinganine + CoA + H(+)
